A drug

## Properties
- Type: Peptide Modified peptide
- Sequence: XSVSEIQLMH NLGKHLNSME RVEWLRKKLQ DVHNF

## Efficacy
- Parathyroid hormone receptor agonist

## Diseases
- Hypoparathyroidism

## Targets
- PTH1R

## Pathways of the targets
- Neuroactive ligand-receptor interaction (hsa04080)
- Parathyroid hormone synthesis, secretion and action (hsa04928)
- Endocrine and other factor-regulated calcium reabsorption (hsa04961)

## Networks
- CaSR-PTH signaling (nt06318)

## Class
- Hormonal agent
- DG01661  Parathyroid hormone and parathyroid hormone-related protein analog

Name of this drug: Palopegteriparatide (JAN/USAN/INN)
KEGG drug D12395
Also called: Yorvipath (TN)

## Classification
- Anatomical Therapeutic Chemical (ATC) classification > H SYSTEMIC HORMONAL PREPARATIONS, EXCL. SEX HORMONES AND INSULINS > H05 CALCIUM HOMEOSTASIS > H05A PARATHYROID HORMONES AND ANALOGUES > H05AA Parathyroid hormones and analogues > H05AA05 Palopegteriparatide
- USP drug classification > Metabolic Bone Disease Agents > Calcium Regulating Hormones > Palopegteriparatide
- Therapeutic category of drugs in Japan > 2  Agents affecting individual organs > 24  Hormones > 243  Thyroid and parathyroid hormone preparations > 2439  Others
- Drug groups > Hormonal agent > DG01661  Parathyroid hormone and parathyroid hormone-related protein analog
- Target-based classification of drugs > G Protein-coupled receptors > Secretin receptor family > Parathyroid hormone > PTH1R
- New drug approvals in the USA [br08319.html] > New molecular entities and new therapeutic biological products
- New drug approvals in Europe [br08329.html] > European public assessment reports (EPAR) authorised medicine
- New drug approvals in Japan [br08318.html] > Drugs with new active ingredients
- New drug approvals in the USA, Europe and Japan [br08328.html] > Approval dates by FDA, EMA and PMDA

## Comment
- Treatment of hypoparathyroidism
- Therapeutic category: 2439
- ATC code: H05AA05
- Product: D12395<JP/US>

## Cross-references
- CAS: 2222514-07-8
- PubChem: 497620808
